Activation of CCR1 by PF4 leading to monocyte chemotaxis (Human)
GO-CAM causal activity model. Organism: Homo sapiens.
Gene products: CCR1, PF4

Activities:
1. chemokine activity, enabled by PF4 [direct assay: PMID 29930254]
   input: CCR1 [PMID 29930254]
   occurs in: extracellular region [PMID 14718574]
   part of: monocyte chemotaxis [PMID 29930254]
   directly positively regulates (+) step 2 (CCR1 C-C chemokine receptor activity) [direct assay: PMID 29930254]

2. C-C chemokine receptor activity, enabled by CCR1 [direct assay: PMID 10734056]
   occurs in: plasma membrane (part of monocyte) [PMID 10660125]
   part of: monocyte chemotaxis [PMID 29930254]